MNXR198386: reaction in the MetaNetX namespace

Reaction: UDP + ginsenoside F2 + H(+) = UDP-alpha-D-glucose + (20S)-ginsenoside Rh2
Mass and charge balanced.
Compounds:
- UDP (MNXM1102128; chebi:58223), C9H11N2O12P2, charge -3, SMILES O=C1C=CN([C@@H]2O[C@H](COP(=O)([O-])OP(=O)([O-])[O-])[C@@H](O)[C@H]2O)C(=O)N1
- ginsenoside F2 (MNXM1371025; seedM:cpd23237), C42H72O13, charge 0, SMILES CC(C)=CCCC(C)(O[C@@H]1O[C@H](CO)[C@@H](O)[C@H](O)[C@H]1O)[C@H]1CC[C@]2(C)[C@@H]1[C@H](O)C[C@H]1[C@@]3(C)CC[C@H](O[C@@H]4O[C@H](CO)[C@@H](O)[C@H](O)[C@H]4O)C(C)(C)[C@@H]3CC[C@]12C
- H(+) (MNXM1; mnx:PROTON), H, charge 1, SMILES [H+]
- UDP-alpha-D-glucose (MNXM1364019; chebi:58885), C15H22N2O17P2, charge -2, SMILES O=C1C=CN([C@@H]2O[C@H](COP(=O)([O-])OP(=O)([O-])O[C@H]3O[C@H](CO)[C@@H](O)[C@H](O)[C@H]3O)[C@@H](O)[C@H]2O)C(=O)N1
- (20S)-ginsenoside Rh2 (MNXM18064; chebi:77147), C36H62O8, charge 0, SMILES CC(C)=CCC[C@](C)(O)[C@H]1CC[C@]2(C)[C@@H]1[C@H](O)C[C@@H]1[C@@]3(C)CC[C@H](O[C@@H]4O[C@H](CO)[C@@H](O)[C@H](O)[C@H]4O)C(C)(C)[C@@H]3CC[C@]12C

The same reaction in each source database:
- ModelSEED rxn45214: UDP-glucose + ginsenoside Rh2 = UDP + ginsenoside F2
